Coordinate MicroRNA-Mediated Regulation of Protein Complexes in Prostate Cancer
Coordinate MicroRNA-Mediated Regulation of Protein Complexes in Prostate Cancer. Mohammed Alshalalfa, et al. PLoS One. 2013;8(12):e84261. PMC3877262, F2

Pathway Enrichment Map of dyregulated protein complexes. We extracted the protein members of the dysregulated protein complexes and found enriched pathways using DAVID online tool.To visualize enrichment map of pathways, we used Enrichment Map Cytoscape plugin to visualize enriched pathways. Nodes in this figure represents enriched pathways, links between nodes represent the fraction of overlap between them. The darker the node the more enriched the pathway is, and the thicker the link, the more significant the overlap is.
